# EPHA10
Organism: Homo sapiens
Protein name: Ephrin type-A receptor 10

Receptors in cell-cell communication lists:
- EFNA1 (Ephrin-A1): listed by ConnectomeDB2025; most lists have ligand and receptor the other way round; PMID 15777695
- EFNA2 (Ephrin-A2): listed by ConnectomeDB2025; most lists have ligand and receptor the other way round; PMID 15777695
- EFNA3 (Ephrin-A3): listed by ConnectomeDB2025; most lists have ligand and receptor the other way round; PMID 15777695
- EFNA4 (Ephrin-A4): listed by ConnectomeDB2025; most lists have ligand and receptor the other way round; PMID 15777695
- EFNA5 (Ephrin-A5): listed by ConnectomeDB2025; most lists have ligand and receptor the other way round; inferred from the human pair; PMID 15777695